ilicicolin H (cpd40919) in ModelSEED biochemistry

formula C27H30NO4, charge -1; SMILES C/C=C/[C@@H]1[C@H]2C[C@@H](C)CC[C@@H]2C(C)=C[C@H]1C(=O)c1c(O)[n-]cc(-c2ccc(O)cc2)c1=O; InChIKey WMYRXEKKVFUTND-RFKCMYLBSA-M

Synonyms: 3-({(1R,2S,4aS,7S,8aR)-4,7-dimethyl-1-[(1E)-prop-1-en-1-yl]-1,2,4a,5,6,7,8,8a-octahydronaphthalen-2-yl}carbonyl)-4-hydroxy-5-(4-hydroxyphenyl)pyridin-2(1H)-one

ChEBI 77772

Formed in:
- 8-epi-ilicicolin H <=> ilicicolin H (rxn55716)
- 3-[(2E,4E,8S,10E,12Z)-4,8-dimethyltetradeca-2,4,10,12-tetraenoyl]-4-hydroxy-5-(4-hydroxyphenyl)-1,2-dihydropyridin-2-one => ilicicolin H (rxn55717)